MNXR136849: dicarboxylate acyl coa transferase (c8:0)

Reaction: diphosphate (MNXM11) + AMP (MNXM728294) + 7-carboxyheptanoyl-coa (MNXM8207) = octanedioate (MNXM12964) + ATP (MNXM3) + CoA (MNXM727276)
Not balanced or not checked.

The same reaction in each source database:
- ModelSEED rxn12262 (dicarboxylate acyl coa transferase (c8:0); C8:0-CARBOXY-COATRANSFERASE-RXN): ATP + CoA + suberate = PPi + AMP + 7-carboxyheptanoyl-coa
